MNXR206278: reaction in the MetaNetX namespace

Reaction: Lysopc A C28:0 [side 1] = Lysopc A C28:0 [side 2]
Mass and charge balanced. Transport between compartments.

The same reaction in each source database:
- VMH PCHOLN28_HSte: Lysopc A C28:0 [extracellular] => Lysopc A C28:0 [cytosol]
